DPM2: pathway-derived functional interactions
Reactome functional interaction network. Organism: Homo sapiens.

- DPM2 is functionally linked, without direction, to [same complex] DPM1, DPM3, PIGA, PIGC, PIGH, PIGP, PIGQ, PIGY.